Compound: Triadimenol
KEGG compound C11127

Properties
- Formula: C14H18ClN3O2
- Exact mass: 295.1088
- Mol weight: 295.7646

Classification
- Pesticides > Pesticides > Fungicides > Conazole fungicides

Cross-references
- CAS: 55219-65-3
- PubChem: 13309
- ChEBI: 9666
- NIKKAJI: J11.445F
